Conceptual representation of potential mechanisms for osteogenic effects of exercise
Exercise for Postmenopausal Bone Health – Can We Raise the Bar?. Shejil Kumar, et al. Curr Osteoporos Rep. 2025 Apr 10;23(1). PMC11985624, F2

Conceptual representation of potential mechanisms for osteogenic effects of exercise. HiRIT = high-intensity resistance and impact training; IL-6 = interleukin-6; sEVs = small extracellular vesicles; SOST = sclerostin gene; MSC = mesenchymal stem/stromal cell. Figure created with BioRender.com. HiRIT in a postmenopausal woman may exert positive effects on bone tissue through various musculoskeletal pathways. The increased skeletal load (strain) is detected by mechanosensitive osteocytes embedded in the bone matrix. Osteocytes then downregulate SOST expression which results in increased osteogenic differentiation (mesenchymal stem/stromal cells undergo differentiation into bone-forming osteoblasts). Activation of skeletal muscle tissue may also trigger release of myokines known to modulate bone metabolism (IL-6, irisin, myostatin) or other myokines/mediators travelling in muscle-derived small extracellular vesicles

Possible Homo sapiens genes, matched automatically to the figure's text: IMPACT, IL6, SOST, MSC
